Caption: Model describing the impact of the most consistent lipid changes observed in cancer cells—increase in PE plasmalogen- and AA-containing phospholipids (in particular PI)—on the Akt signaling pathway, a canonical cell differentiation and proliferation pathway. (A) In healthy cells, phosphatidylinositol-3–kinase (PI3K) phosphorylates PIP2 to PIP3, which recruits Akt directly via a PH-pleckstrin domain. Despite the lack of direct evidence indicating the preference of PI3K enzymatic for AA-containing PIP2, this specificity was shown for PI4K [,]; in addition, both PIP2 and PIP3 are enriched in AA []. Altogether, it could be speculated that PI3K, may prefer AA-containing substrates. Thus, other papers show that plasmalogens are needed to maintain Akt linked to the membrane [,], which is crucial for its activation via phosphorylation by PDK1 and PDK2 (among others). Once phosphorylated, Akt shuttles back to the cytosol where it phosphorylates a myriad of targets, activating downstream pathways that culminate in cell proliferation. (B)—In cancer cells, including colorectal cancer cells, PI3K and Akt are overexpressed at the protein level []. Therefore, the presence of high levels of AA-containing phospholipid, and plasmalogen [,,,,] in cancer cells would provide the substrate and necessary environment to sustain enhanced and uncontrolled cell division.
Paper: Common and Differential Traits of the Membrane Lipidome of Colon Cancer Cell Lines and Their Secreted Vesicles: Impact on Studies Using Cell Lines. Joan Bestard-Escalas, et al. Cancers (Basel). 2020 May;12(5):1293. PMC7281030, Figure 8
Pathway figure: Common and Differential Traits of the Membrane Lipidome of Colon Cancer Cell Lines and Their Secreted Vesicles: Impact on Studies Using Cell Lines
